Barr2016 - All-or-nothing G1/S transition (BioModels BIOMD0000000646)

Organism: Homo sapiens
Publication: PMID 27136687
Annotated as: GO:1901987, GO:0007049, DOID:162, PW:0001553

Barr2016 - All-or-nothing G1/S transition
This model is described in the article:
A Dynamical Framework for the All-or-None G1/S Transition.
Barr AR, Heldt FS, Zhang T, Bakal C, Novák B.
Cell Syst 2016 Jan; 2(1): 27-37
Abstract:
The transition from G1 into DNA replication (S phase) is an emergent behavior resulting from dynamic and complex interactions between cyclin-dependent kinases (Cdks), Cdk inhibitors (CKIs), and the anaphase-promoting complex/cyclosome (APC/C). Understanding the cellular decision to commit to S phase requires a quantitative description of these interactions. We apply quantitative imaging of single human cells to track the expression of G1/S regulators and use these data to parametrize a stochastic mathematical model of the G1/S transition. We show that a rapid, proteolytic, double-negative feedback loop between Cdk2:Cyclin and the Cdk inhibitor p27(Kip1) drives a switch-like entry into S phase. Furthermore, our model predicts that increasing Emi1 levels throughout S phase are critical in maintaining irreversibility of the G1/S transition, which we validate using Emi1 knockdown and live imaging of G1/S reporters. This work provides insight into the general design principles of the signaling networks governing the temporally abrupt transitions between cell-cycle phases.

Compartments: compartment (size 1) BTO:0000567

Species
- CycE: initial 0; PR:000044430
- CycA: initial 0; PR:000041205
- CycEp27: initial 0; PR:000044430
- CycAp27: initial 0; PR:000041205
- Skp2: initial 0; UniProt Q13309 SKP2
- Cdh1p: initial 0; GeneID 12550; KEGG C00562
- Emi1: initial 0; GeneID 852125
- p27: initial 0
- Cdh1: initial 1; GeneID 12550
- CycET: initial 0; fixed; PR:000044430
- CycAT: initial 0; fixed; PR:000041205
- p27T: initial 0; fixed
- Emi1Cdh1: initial 0; GeneID 12550; GeneID 852125
- Emi1Cdh1p: initial 0; GeneID 12550; KEGG C00562; GeneID 852125
- EmiC: initial 0; fixed; GeneID 12550; GeneID 852125
- Emi1T: initial 0; fixed; GeneID 852125
- Cdh1dp: initial 1; fixed; GeneID 12550
- Cdh1T: initial 1; fixed; GeneID 12550

Reactions
1. CycE Synthesis (production): (nothing) => CycE
   rate = compartment * Constant_flux__irreversible(kscyce)
2. CycE degradation: CycE => (nothing)
   modifiers: CycE, CycA (raises the rate)
   rate = compartment * Vdcyce(kdcyce, kdcycee, CycE, Inhibitor, kdcycea, CycA, CycE)
   GO:0030163
3. CycA synthesis (production): (nothing) => CycA
   rate = compartment * Constant_flux__irreversible(kscyca)
4. CycA degradation: CycA => (nothing)
   modifier: Cdh1 (raises the rate)
   rate = compartment * Vdcyca(kdcyca, kdcycac1, Cdh1, CycA)
   GO:0030163
5. p27 Synthesis (production): (nothing) => p27
   rate = compartment * Constant_flux__irreversible(ks27)
6. p27 degradation: p27 => (nothing)
   modifiers: CycE (raises the rate), CycA (raises the rate), Skp2 (raises the rate)
   rate = compartment * Vdp27(kd27e, CycE, Inhibitor, kd27a, CycA, Skp2, kd27, p27)
   GO:0030163
7. CycE-p27 Binding: CycE + p27 <=> CycEp27
   rate = compartment * (kasse * CycE * p27 - kdise * CycEp27)
   GO:0043241, GO:0006461
8. CycA-p27 Binding: CycA + p27 <=> CycAp27
   rate = compartment * (kassa * CycA * p27 - kdisa * CycAp27)
   GO:0043241, GO:0006461
9. CycA degradation from CycA:p27 complexes: CycAp27 => p27
   modifier: Cdh1 (raises the rate)
   rate = compartment * Vdcyca(kdcyca, kdcycac1, Cdh1, CycAp27)
   GO:0030163
10. p27 degradation from CycA:p27 complexes: CycAp27 => CycA
   modifiers: CycE (raises the rate), CycA, Skp2 (raises the rate)
   rate = compartment * Vdp27(kd27e, CycE, Inhibitor, kd27a, CycA, Skp2, kd27, CycAp27)
   GO:0030163
11. CycE degradation from CycE:p27 complexes: CycEp27 => p27
   modifiers: CycE (raises the rate), CycA (raises the rate)
   rate = compartment * Vdcyce(kdcyce, kdcycee, CycE, Inhibitor, kdcycea, CycA, CycEp27)
   GO:0030163
12. p27 degradation from CycE:p27 complexes: CycEp27 => CycE
   modifiers: CycE, CycA (raises the rate), Skp2 (raises the rate)
   rate = compartment * Vdp27(kd27e, CycE, Inhibitor, kd27a, CycA, Skp2, kd27, CycEp27)
   GO:0030163
13. Skp2 synthesis (production): (nothing) => Skp2
   rate = compartment * Constant_flux__irreversible(ksskp2)
14. Skp2 degradation: Skp2 => (nothing)
   modifier: Cdh1 (raises the rate)
   rate = compartment * Vdskp2(kdskp2, kdskp2c1, Cdh1, Skp2)
   GO:0030163
15. Cdh1 phosphorylation: Cdh1 => Cdh1p
   modifiers: CycE (raises the rate), CycA (raises the rate)
   rate = compartment * Vicdh1(kicdh1e, CycE, Inhibitor, kicdh1a, CycA, Cdh1)
   GO:0016310
16. Cdh1 dephosphorylation: Cdh1p => Cdh1
   rate = compartment * kacdh1 * Cdh1p
   GO:0016311
17. Cdh1-Emi1 binding: Cdh1 + Emi1 <=> Emi1Cdh1
   rate = compartment * (kasec * Cdh1 * Emi1 - kdiec * Emi1Cdh1)
   GO:0043241, GO:0006461
18. Emi1 degradation from Cdh1:Emi1 complexes: Emi1Cdh1 => Cdh1
   rate = compartment * kdemi1 * Emi1Cdh1
   GO:0030163
19. Emi1 synthesis (production): (nothing) => Emi1
   rate = compartment * Constant_flux__irreversible(ksemi1)
20. Cdh1p-Emi1 binding: Cdh1p + Emi1 <=> Emi1Cdh1p
   rate = compartment * (kasec * Cdh1p * Emi1 - kdiec * Emi1Cdh1p)
   GO:0043241, GO:0006461
21. Cdh1:Emi1 phosphorylation: Emi1Cdh1 => Emi1Cdh1p
   modifiers: CycE (raises the rate), CycA (raises the rate)
   rate = compartment * Vicdh1(kicdh1e, CycE, Inhibitor, kicdh1a, CycA, Emi1Cdh1)
   GO:0016310
22. Cdh1p:Emi1 dephosphorylation: Emi1Cdh1p => Emi1Cdh1
   rate = compartment * kacdh1 * Emi1Cdh1p
   GO:0016311
23. Emi1 degradation from Cdh1p:Emi1 complexes: Emi1Cdh1p => Cdh1p
   rate = compartment * kdemi1 * Emi1Cdh1p
   GO:0030163
24. Emi1 degradation: Emi1 => (nothing)
   rate = compartment * kdemi1 * Emi1
   GO:0030163

Rules and equations
- CycET = CycE + CycEp27
- CycAT = CycA + CycAp27
- p27T = p27 + CycEp27 + CycAp27
- EmiC = Emi1Cdh1 + Emi1Cdh1p
- Emi1T = Emi1 + Emi1Cdh1 + Emi1Cdh1p
- Cdh1dp = Cdh1 + Emi1Cdh1
- Cdh1T = Cdh1 + Cdh1p + Emi1Cdh1 + Emi1Cdh1p

Functions
- Constant_flux__irreversible(v) = v
- Vdcyce(kdcyce, kdcycee, CycE, Inhibitor, kdcycea, CycA, Sub) = (kdcyce + kdcycee * CycE / (1 + Inhibitor) + kdcycea * CycA / (1 + Inhibitor)) * Sub
- Vdcyca(kdcyca, kdcycac1, Cdh1, Sub) = (kdcyca + kdcycac1 * Cdh1) * Sub
- Vdp27(kd27e, CycE, Inhibitor, kd27a, CycA, Skp2, kd27, Sub) = ((kd27e * CycE / (1 + Inhibitor) + kd27a * CycA / (1 + Inhibitor)) * Skp2 + kd27) * Sub
- Vdskp2(kdskp2, kdskp2c1, Cdh1, Sub) = (kdskp2 + kdskp2c1 * Cdh1) * Sub
- Vicdh1(kicdh1e, CycE, Inhibitor, kicdh1a, CycA, Sub) = (kicdh1e * CycE / (1 + Inhibitor) + kicdh1a * CycA / (1 + Inhibitor)) * Sub

Parameters
kscyce = 0.003; kdcyce = 0.001; kdcycee = 0.0001; kdcycea = 0.03; kasse = 1; kdise = 0.02; kscyca = 0.0025; kdcyca = 0.002; kdcycac1 = 0.4; kassa = 1; kdisa = 0.02; ks27 = 0.008
kd27 = 0.004; kd27e = 2; kd27a = 2; ksemi1 = 0.003; kdemi1 = 0.001; kacdh1 = 0.02; kicdh1e = 0.07; kicdh1a = 0.2; kasec = 2; kdiec = 0.02; ksskp2 = 0.004; kdskp2 = 0.002
kdskp2c1 = 0.2; Inhibitor = 0